an alpha-D-Man-(1->6)-beta-D-Man-(1->4)-beta-D-GlcNAc-(1->4)-alpha-D-GlcNAc-diphospho-di-trans,poly-cis-dolichol + GDP-alpha-D-mannose = an alpha-D-Man-(1->3)-[alpha-D-Man-(1->6)]-beta-D-Man-(1->4)-beta-D-GlcNAc-(1->4)-alpha-D-GlcNAc-diphospho-di-trans,poly-cis-dolichol + GDP + H(+)
Rhea reaction RHEA:79027

Left side:
- an alpha-D-Man-(1->6)-beta-D-Man-(1->4)-beta-D-GlcNAc-(1->4)-alpha-D-GlcNAc-diphospho-di-trans,poly-cis-dolichol: POLYMER:19514; formula C48H82N2O27P2(C5H8)n-1, charge (-2)(0)n-1; polymer of CHEBI:229641
- GDP-alpha-D-mannose [GDP-α-D-mannose(2−)]: CHEBI:57527; formula C16H23N5O16P2, charge -2; SMILES Nc1nc2c(ncn2[C@@H]2O[C@H](COP(=O)([O-])OP(=O)([O-])O[C@H]3O[C@H](CO)[C@@H](O)[C@H](O)[C@@H]3O)[C@@H](O)[C@H]2O)c(=O)[nH]1
Right side:
- an alpha-D-Man-(1->3)-[alpha-D-Man-(1->6)]-beta-D-Man-(1->4)-beta-D-GlcNAc-(1->4)-alpha-D-GlcNAc-diphospho-di-trans,poly-cis-dolichol: POLYMER:19515; formula C54H92N2O32P2(C5H8)n-1, charge (-2)(0)n-1; polymer of CHEBI:132511
- GDP [GDP(3−)]: CHEBI:58189; formula C10H12N5O11P2, charge -3; SMILES Nc1nc2c(ncn2[C@@H]2O[C@H](COP(=O)([O-])OP(=O)([O-])[O-])[C@@H](O)[C@H]2O)c(=O)[nH]1
- H(+) [hydron]: CHEBI:15378; formula H, charge 1; SMILES [H+]
Status: approved, chemically balanced.

Enzymes curated in Swiss-Prot (2 proteins, 2 organisms):
- Homo sapiens (Human): ALG2, Alpha-1,3/1,6-mannosyltransferase ALG2 (Q9H553; physiological direction left-to-right; experimental; PMID:35136180)
- Mus musculus (Mouse): Alg2, Alpha-1,3/1,6-mannosyltransferase ALG2 (Q9DBE8; physiological direction left-to-right; by similarity)

Literature: PMID:35136180
